Protoporphyrin-IX biosynthesis in Brucella suis biovar 1 (strain 1330)

Class: Porphyrin-containing compound metabolism

Sub-pathway: coproporphyrinogen-III from 5-aminolevulinate
Step 2 of 4: Porphobilinogen deaminase, gene hemC (BR1887), UniProt Q8FYI6, EC 2.5.1.61
  4 porphobilinogen + H2O = hydroxymethylbilane + 4 NH4(+) [RHEA:13185]
  Cofactors: dipyrromethane
  Evidence for the pathway: by sequence model
Step 4 of 4: Uroporphyrinogen decarboxylase, gene hemE (BR2066), UniProt Q8FY24, EC 4.1.1.37
  uroporphyrinogen III + 4 H(+) = coproporphyrinogen III + 4 CO2 [RHEA:19865]
  Location: Cytoplasm
  Evidence for the pathway: by sequence model

Sub-pathway: protoporphyrinogen-IX from coproporphyrinogen-III (O2 route)
Step 1 of 1: Oxygen-dependent coproporphyrinogen-III oxidase, gene hemF (BR1550), UniProt P63851, EC 1.3.3.3
  coproporphyrinogen III + O2 + 2 H(+) = protoporphyrinogen IX + 2 CO2 + 2 H2O [RHEA:18257]
  Cofactors: a divalent metal cation
  Location: Cytoplasm
  Function: Involved in the heme biosynthesis. Catalyzes the aerobic oxidative decarboxylation of propionate groups of rings A and B of coproporphyrinogen-III to yield the vinyl groups in protoporphyrinogen-IX.
  Evidence for the pathway: by sequence model
